fenchol biosynthesis II

Organisms with evidence: Ocimum basilicum
Source: PlantCyc 17.0

Identifier: PWY-6445
Pathway class: Monoterpenoid Biosynthesis
Expected taxonomic range: Lamiales
References: PMID 15516500, 18640185, 7436420, 4055764, 7436421, 3170591

Summary:
fenchol or 1,3,3-trimethyl-2-norbornanol is a terpene and an isomer of borneol. The naturally occurring enantiopure (1R)-endo-(+)-fenchol is used extensively in perfumery. The have isolated from fruits and leaves of Foeniculum vulgare. It is used in fragrances of soaps, shampoos, and other toiletries and detergents [PMID 18640185]. Given the commercial importance of this compound, it has been under intensive research. Several studies have established the mechanism by which the geranyl diphosphate (GPP), the precursor is converted into fenchol. They are reviewed in the following papers: [PMID 7436420] and [PMID 4055764]. No free intermediate is formed during the cyclization of geranyl diphosphate [PMID 7436421]. The stereochemistry of the enzymatic conversion of geranyl diphosphate to fenchol has been elucidated [PMID 3170591]. In this pathway, the mechanistic behavior of fenchol cyclase was shown to be similar to other known monoterpene cyclases. In this pathway, the biosynthesis of fenchol in Ocimum basilicum is shown, fenchol biosynthesis II is distinct from fenchol biosynthesis I as the enzyme catalyzing fenchol is multifunctional and synthesis three other monoterpenes: (-)-α-pinene, (-)-(4S)-limonene and an unknown monoterpene [PMID 15516500]. fenchol biosynthesis II differs from fenchol biosynthesis I as it has not been to lead to the formation of the fenchol derivatives: α-fenchene, β-fenchene, α-fenchocamphorone and β-fenchocamphorone.

Steps:
1. geranyl pyrophosphate => (-)-α-pinene + pyrophosphate (EC 4.2.3.119; RXN-5106)
   enzyme: pinene synthase [Abies grandis], encoded by g-lim1; evidence: PMID 9268308. Note: A cDNA clone was isolated from the stem tissue of Grand fir (Abies grandis) saplings. The cDNA cloned and expressed into E. coli where was tested for its terpene synthase activity in the presence of geranyl pyrophosphate, (2E,6E)-farnesyl pyrophosphate and geranylgeranyl pyrophosphate. Of the three tested substrates, only geranyl pyrophosphate amounted any detectable product. The main product catalyzed by the enzyme is (4S)-limonene, however, smaller amounts of (-)-β-pinene, (-)-α-pinene and (-)-β-phellandrene were also found [optical pure standards were not available for the confirmation of the β-phellandrene enantiomeric form; stereochemical considerations however suggested it to be in the (-)-(4S) form].
   enzyme: pinene synthase [Abies grandis], encoded by g-pin1; evidence: PMID 9268308. Note: A cDNA clone was isolated from the stem tissue of Grand fir (Abies grandis) saplings. The cDNA cloned and expressed into E. coli where was tested for its terpene synthase activity in the presence of geranyl pyrophosphate, (2E,6E)-farnesyl pyrophosphate and geranylgeranyl pyrophosphate. Of the three tested substrates, only geranyl pyrophosphate amounted any detectable product. The enzyme catalyzed the formation of both (-)-β-pinene and (-)-α-pinene.
   enzyme: α-pinene synthase [Abies grandis], encoded by g-teo (AG9); evidence: PMID 10441373. Note: Terpinolene synthase is primarily involved in the biosynthesis of a range of monoterpenes in Abies grandis (Grand Fir). The monoterpenes detected were (in decreasing amounts): terpinolene (42%), (-)-α-pinene (18%), (4S)-limonene (11%), (-)-β-pinene (10%), and several other detected in minor amounts (less than 5%).
   enzyme: α-pinene synthase [Picea abies], encoded by TPS-Car; evidence: PMID 12602896. Note: A cDNA clone was isolated from young developing shoots and foliage of Norway spruce (Picea abies L. Karst). The cDNA cloned and expressed into E. coli where it was tested for its terpene synthase activity in the presence of geranyl pyrophosphate, (2E,6E)-farnesyl pyrophosphate and geranylgeranyl pyrophosphate. Of the three tested substrates, only geranyl pyrophosphate amounted any detectable product: (+)-3-carene (77.7%), terpinolene (11%), sabinene (5%), β-myrcene (3%), γ-terpinene (1%), (-)-α-pinene (0.9%), (-)-β-phellandrene (0.7%), α-terpinene (0.6%), (4S)-limonene (0.4%).
   enzyme: α-pinene synthase [Abies grandis], encoded by g-pin2 (AG11); evidence: PMID 10441373. Note: (-)-Limonene synthase/(-)-α-pinene synthase is primarily involved in the biosynthesis of a range of monoterpenes in Abies grandis (Grand Fir). The monoterpenes detected were (in decreasing amounts): (4S)-limonene (35%), (-)-α-pinene (24%), (-)-β-phellandrene (20%), (-)-β-pinene (11%), sabinene (10%), and several other detected in minor amounts (less than 5%).
   enzyme: pinene synthase [Arabidopsis thaliana], encoded by AT3G25810
   enzyme: α-pinene synthase [Picea abies], encoded by TPS-Pin; evidence: PMID 15310829. Note: A cDNA clone was isolated from the shoots of Norway spruce (Picea abies L. Karst) seedlings. The cDNA cloned and expressed into E. coli where was tested for its terpene synthase activity in the presence of geranyl pyrophosphate, (2E,6E)-farnesyl pyrophosphate and geranylgeranyl pyrophosphate. Of the three tested substrates, only geranyl pyrophosphate amounted any detectable product. The enzyme predominantly catalyzed the formation (-)-β-pinene (57.1%), (-)-α-pinene (27.4%), (-)-β-phellandrene (11%), β-myrcene (2.1%), and trace amounts of (4R)-limonene (0.7%), (+)-α-pinene (0.7%), (+)-β-pinene (0.6%), (4S)-limonene (0.4%).
   enzyme: α-pinene synthase [Picea abies], encoded by TPS-Lim; evidence: PMID 15310829. Note: A cDNA clone was isolated from the shoots of Norway spruce (Picea abies L. Karst) seedlings. The cDNA cloned and expressed into E. coli where it was tested for its terpene synthase activity in the presence of geranyl pyrophosphate, (2E,6E)-farnesyl pyrophosphate and geranylgeranyl pyrophosphate. In the presence of geranyl pyrophosphate, the enzyme predominantly catalyzed the formation (4S)-limonene (87.8%) with small amount of β-myrcene (5.2%), (-)-α-pinene (4.4%), (4R)-limonene (2.1%), and (-)-β-pinene (0.5%).
   enzyme: α-pinene synthase [Abies grandis], encoded by g-cam (AG6); evidence: PMID 10441373. Note: (-)-(1S,4R)-Camphene synthase is primarily involved in the biosynthesis of a range of monoterpenes in Abies grandis (Grand Fir). The monoterpenes detected were (in decreasing amounts): (-)-camphene (54%), (-)-α-pinene (32%), (4S)-limonene (7%), and several other detected in minor amounts (less than 5%).
   enzyme: α-pinene synthase [Abies grandis], encoded by g-βphe (AG8); evidence: PMID 10441373. Note: (-)-(4S)-β-Phellandrene synthase is primarily involved in the biosynthesis of a range of monoterpenes in Abies grandis (Grand Fir). The monoterpenes detected were (in decreasing amounts): (-)-β-phellandrene (52%), (-)-β-pinene (34%), (-)-α-pinene (9%), (4S)-limonene (6%), and several other detected in minor amounts (less than 5%).
   enzyme: α-pinene synthase [Arabidopsis thaliana], encoded by TPS-Cin (AT3G25820); evidence: PMID 15299125. Note: The main product of the conversion of geranyl-PP by TPS-Cin is the monoterpene 1,8-cineole (52%). This enzyme is however also able to calalyze the biosynthesis of several additional monoterpenes, albeit in minor quantities: sabinene (14.5%), myrcene (13.3%), β-pinene (7.8%), limonene (4%), α-terpineol (2.4%), α-pinene (1.9%), terpinolene (0.8%) and α-thujene (0.6%).
2. geranyl pyrophosphate => (4S)-limonene + pyrophosphate (EC 4.2.3.16; 4.2.3.16-RXN)
   enzyme: limonene synthase [Abies grandis], encoded by f-δsel1 (AG4); evidence: PMID 9442047. Note: δ-Selinene synthase is primarily involved in the biosynthesis of sesquiterpenes in Abies grandis (Grand Fir) but has been shown to produce a range of monoterpenes when incubated in the presence of geranyl diphosphate. Sesquiterpenes detected (in decreasing amounts): (+)-δ-selinene (25.3%), (E,E)-germacrene B (17.4%), guaia-6,9-diene (9.7%), germacrene A (6.7%), (+)-δ-amorphene (6.4%), germacrene C (3.4%), (-)-α-amorphene (2.7%), α-selinene (1.7%), (-)-β-caryophyllene (1.5%), (+)-δ-cadinene (1.4%), (Z,E)-germacrene B (1.3% tentative assignment), seli-3,7(11)-diene (1.2%), (-)-germacrene D (0.8%), α-humulene (0.7%), (S)-β-bisabolene (0.7%), sibirene (0.7%), α-guaiene (0.2%), (+)-α-cadinene (0.2%), α-ylangene (0.1%) and α-copaene (0.1%). Several additional unknown sesquiterpenes were detected in minor amounts (less than 1%). Monoterpenes detected (in decreasing amounts): (4S)-limonene (41.2%), (Z)-β-ocimene (22.4%), β-myrcene (15.1%), terpinolene (9.3%), (E)-β-ocimene (6.0%), α-terpinene (3.6%), γ-terpinene (2.4%) and several others detected in minor amounts (less than 1%).
   enzyme: limonene synthase [Abies grandis], encoded by g-lim1; evidence: PMID 9268308. Note: A cDNA clone was isolated from the stem tissue of Grand fir (Abies grandis) saplings. The cDNA cloned and expressed into E. coli where was tested for its terpene synthase activity in the presence of geranyl pyrophosphate, (2E,6E)-farnesyl pyrophosphate and geranylgeranyl pyrophosphate. Of the three tested substrates, only geranyl pyrophosphate amounted any detectable product. The main product catalyzed by the enzyme is (4S)-limonene, however, smaller amounts of (-)-β-pinene, (-)-α-pinene and (-)-β-phellandrene were also found [optical pure standards were not available for the confirmation of the β-phellandrene enantiomeric form; stereochemical considerations however suggested it to be in the (-)-(4S) form].
   enzyme: limonene synthase [Abies grandis], encoded by f-γhum (AG5); evidence: PMID 9442047. Note: γ-Humulene synthase is primarily involved in the biosynthesis of sesquiterpenes in Abies grandis (Grand Fir) but has been shown to produce a range of monoterpenes when incubated in the presence of geranyl diphosphate. Sesquiterpenes detected (in decreasing amounts): γ-humulene (28.6%), sibirene (15.1%), longifolene (11.8%), β-himachalene (7.2%), γ-himachalene (5.8%), α-himachalene (4.8%), (S)-β-bisabolene (3.9%), α-longipinene (3.4%), (+)-sativene (3.1%), α-ylangene (2.7%), β-gurjunene (2.0%), (E) γ-bisabolene (1.9%), β-longipinene (1.5%), (E)-β-farnesene (1.3%). A large number of sesquiterpenes produced in small amounts were also detected: α-cubebene (0.9%), (+)-δ-amorphene (0.5%), (-)-α-amorphene (0.5%), β-ylangene (0.3%), longicyclene (0.2%), α-cubebene (0.1%), (-)-β-cubebene (0.1%), α-copaene (0.1%), (Z,E)-germacrene B (0.1%), and cyclosativene (<0.1%). Twenty-six additional sesquiterpenes in amounts below 1% were detected. Monoterpenes detected (in decreasing amounts): (4S)-limonene (65%), terpinolene (21%), β-myrcene (9%), (E)-β-ocimene (5%) and several other detected in minor amounts (less than 1%).
   enzyme: limonene synthase [Mentha spicata], encoded by LC; evidence: PMID 8226816. Note: The committing step in the biosynthesis of monoterpenes in mint species is the cyclization of geranyl pyrophosphate to the olefin (-)-4S-limonene. This enzyme seemingly catalyzes a slow, possibly rate-limiting, step of monoterpene biosynthesis in Mentha.
   enzyme: limonene synthase [Mentha x piperita], gene not recorded; evidence: PMID 1559995. Note: The committing step in the biosynthesis of monoterpenes in mint species is the cyclization of geranyl pyrophosphate to the olefin (-)-4S-limonene. This enzyme seemingly catalyzes a slow, possibly rate-limiting, step of monoterpene biosynthesis in Mentha.
   enzyme: limonene synthase [Abies grandis], encoded by g-teo (AG9); evidence: PMID 10441373. Note: Terpinolene synthase is primarily involved in the biosynthesis of a range of monoterpenes in Abies grandis (Grand Fir). The monoterpenes detected were (in decreasing amounts): terpinolene (42%), (-)-α-pinene (18%), (4S)-limonene (11%), (-)-β-pinene (10%), and several other detected in minor amounts (less than 5%).
   enzyme: limonene synthase [Arabidopsis thaliana], encoded by TPS10 (AT2G24210); evidence: PMID 10700382. Note: Partial protein lacking the first 36 amino acids of the polypeptide. These 36 acids are postulated to be part of the targeting signal. Therefore the truncation does not affect the mature protein studied in E.coli. β-Myrcene is the main conversion product catalyzed by TPS10 (56%), followed by (E)-β-ocimene (20%) and minor amounts of cyclic monoterpenes (each less than 5%): limonene, 2-carene and tricyclene.
   enzyme: limonene synthase [Picea abies], encoded by TPS-Car; evidence: PMID 12602896. Note: A cDNA clone was isolated from young developing shoots and foliage of Norway spruce (Picea abies L. Karst). The cDNA cloned and expressed into E. coli where it was tested for its terpene synthase activity in the presence of geranyl pyrophosphate, (2E,6E)-farnesyl pyrophosphate and geranylgeranyl pyrophosphate. Of the three tested substrates, only geranyl pyrophosphate amounted any detectable product: (+)-3-carene (77.7%), terpinolene (11%), sabinene (5%), β-myrcene (3%), γ-terpinene (1%), (-)-α-pinene (0.9%), (-)-β-phellandrene (0.7%), α-terpinene (0.6%), (4S)-limonene (0.4%).
   enzyme: limonene synthase [Abies grandis], encoded by g-pin2 (AG11); evidence: PMID 10441373. Note: (-)-Limonene synthase/(-)-α-pinene synthase is primarily involved in the biosynthesis of a range of monoterpenes in Abies grandis (Grand Fir). The monoterpenes detected were (in decreasing amounts): (4S)-limonene (35%), (-)-α-pinene (24%), (-)-β-phellandrene (20%), (-)-β-pinene (11%), sabinene (10%), and several other detected in minor amounts (less than 5%).
   enzyme: (4S)-limonene synthase [Arabidopsis thaliana], encoded by AT3G25810
   enzyme: fenchol synthase [Ocimum basilicum], encoded by FES; evidence: PMID 15516500. Note: A cDNA clone was isolated from Ocimum bascilicum. This was recombinantly expressed in E.coli and the protein was characterized. The cDNA encodes a protein sequence which is 95.1% identitical to β-myrcene synthase. The gene was named FES and it catalyzes the formation of fenchol, a-pinene, limonene, and one additional unidentified monoterpene.
   enzyme: limonene synthase [Picea abies], encoded by TPS-Pin; evidence: PMID 15310829. Note: A cDNA clone was isolated from the shoots of Norway spruce (Picea abies L. Karst) seedlings. The cDNA cloned and expressed into E. coli where was tested for its terpene synthase activity in the presence of geranyl pyrophosphate, (2E,6E)-farnesyl pyrophosphate and geranylgeranyl pyrophosphate. Of the three tested substrates, only geranyl pyrophosphate amounted any detectable product. The enzyme predominantly catalyzed the formation (-)-β-pinene (57.1%), (-)-α-pinene (27.4%), (-)-β-phellandrene (11%), β-myrcene (2.1%), and trace amounts of (4R)-limonene (0.7%), (+)-α-pinene (0.7%), (+)-β-pinene (0.6%), (4S)-limonene (0.4%).
   enzyme: limonene synthase [Picea abies], encoded by TPS-Lim; evidence: PMID 15310829. Note: A cDNA clone was isolated from the shoots of Norway spruce (Picea abies L. Karst) seedlings. The cDNA cloned and expressed into E. coli where it was tested for its terpene synthase activity in the presence of geranyl pyrophosphate, (2E,6E)-farnesyl pyrophosphate and geranylgeranyl pyrophosphate. In the presence of geranyl pyrophosphate, the enzyme predominantly catalyzed the formation (4S)-limonene (87.8%) with small amount of β-myrcene (5.2%), (-)-α-pinene (4.4%), (4R)-limonene (2.1%), and (-)-β-pinene (0.5%).
   enzyme: limonene synthase [Abies grandis], encoded by g-cam (AG6); evidence: PMID 10441373. Note: (-)-(1S,4R)-Camphene synthase is primarily involved in the biosynthesis of a range of monoterpenes in Abies grandis (Grand Fir). The monoterpenes detected were (in decreasing amounts): (-)-camphene (54%), (-)-α-pinene (32%), (4S)-limonene (7%), and several other detected in minor amounts (less than 5%).
   enzyme: limonene synthase [Abies grandis], encoded by g-βphe (AG8); evidence: PMID 10441373. Note: (-)-(4S)-β-Phellandrene synthase is primarily involved in the biosynthesis of a range of monoterpenes in Abies grandis (Grand Fir). The monoterpenes detected were (in decreasing amounts): (-)-β-phellandrene (52%), (-)-β-pinene (34%), (-)-α-pinene (9%), (4S)-limonene (6%), and several other detected in minor amounts (less than 5%).
   enzyme: limonene synthase [Arabidopsis thaliana], encoded by TPS-Cin (AT3G25820); evidence: PMID 15299125. Note: The main product of the conversion of geranyl-PP by TPS-Cin is the monoterpene 1,8-cineole (52%). This enzyme is however also able to calalyze the biosynthesis of several additional monoterpenes, albeit in minor quantities: sabinene (14.5%), myrcene (13.3%), β-pinene (7.8%), limonene (4%), α-terpineol (2.4%), α-pinene (1.9%), terpinolene (0.8%) and α-thujene (0.6%).
3. geranyl pyrophosphate + H2O => (-)-endo-fenchol + pyrophosphate (EC 4.2.3.10; 4.2.3.10-RXN)
   enzyme: (-)-endo-fenchol cyclase [Foeniculum vulgare], gene not recorded; evidence: PMID 2919880. Note: A protein with fenchol cyclase activity was purified from young leaves of Foeniculum vulgare. The enzyme was purified using a combination of (NH4)2SO4 precipitation, ion exchange chromatography and gel filtration. The enzyme catayzed the conversion of geranyl diphosphate to fenchol. The fenchol cyclase terminates the isomerization with an external nucleophile (H2O), however, rest of the mechanistic behavior is similar to other known cyclases.
   enzyme: fenchol synthase [Ocimum basilicum], encoded by FES; evidence: PMID 15516500. Note: A cDNA clone was isolated from Ocimum bascilicum. This was recombinantly expressed in E.coli and the protein was characterized. The cDNA encodes a protein sequence which is 95.1% identitical to β-myrcene synthase. The gene was named FES and it catalyzes the formation of fenchol, a-pinene, limonene, and one additional unidentified monoterpene.

Genes (16): g-lim1, g-pin1, g-teo, TPS-Car, g-pin2, AT3G25810, TPS-Pin, TPS-Lim, g-cam, g-βphe, TPS-Cin, f-δsel1, f-γhum, LC, TPS10, FES
